Text mining of the figure suggests these Homo sapiens genes: IL23R, IL12RB1, IL12RB2
Text mining of the figure suggests these Mus musculus genes: Tyk2, Stat3, Il23r, Il12rb1, Il12rb2

Caption: (A) Cytokines can be made up of multiple subunits. Some subunits are specific to 1 cytokine while others are shared by 2 or more cytokines. When a cytokine interacts with its receptor, which is also frequently composed of subunits (some shared), signals are initiated which induce gene expression patterns. Many cytokine receptors activate the JAK-STAT signaling pathway. In designing therapeutic agents, is important to consider whether to target the shared vs unique components of cytokines, cytokine receptors, signaling molecules, transcription factors or downstream regulated genes, because each can produce different outcomes. It also is important is to design therapeutic agents that reduce inflammatory effects while retaining immune regulatory effects. (B) IL23 signaling is mediated by the engagement of the heterodimeric IL23 cytokine (comprising IL23p19 and IL12p40) with its heterodimeric receptor (comprising IL23R and IL12Rβ1). This engagement activates the JAK-STAT signaling pathway, which in turn, regulates transcription of genes including IL17, IL21, and IL22. IL23 is important for maintenance of Th17 cells and for the generation of the more ‘pathogenic’ Th17 cells that contribute to intestinal inflammation. IL23 and its receptor share subunits with IL12 (IL12p40) and the IL12 receptor (IL12RB1), respectively. IL12 contributes to the differentiation of Th1 cells. Therefore, agents that target the IL12p40 subunit affect IL12 and IL23 signaling, and therefore, Th1 and Th17 cells. In contrast, agents that target IL23p19 disrupt only IL23 signaling and therefore the IL23-dependent regulation of Th17 cells, as well as other cells regulated by IL23. The figure shows agents targeting molecules at distinct levels in the pathway.
Paper: Lessons Learned From Trials Targeting Cytokine Pathways in Patients With Inflammatory Bowel Diseases. Clara Abraham, et al. Gastroenterology. ;152(2):374-388.e4. PMC5287922, F2
Pathway figure: Lessons Learned From Trials Targeting Cytokine Pathways in Patients With Inflammatory Bowel Diseases
